AsmK, Cytochrome P450 (MITE MITE0000368; uniprot A0A7H8P0U5, genpept QCE20606.1)

Organism: Streptomyces sp. NA03103
Cluster: ashimide A, ashimide B (MIBiG BGC0002288)
AsmK functions as a desaturase in the biosynthetic pathway of the ashimides.

Reaction 1: monooxygenation. Desaturates alanine building block to form a 2-aminoacrylic acid containing intermediate.
  C=C1Oc2cccc(C(=O)OC[C@H](N)C(=O)NCC(=O)N(C)C(C)C(=O)S)c2NC1=O => C=C1Oc2cccc(C(=O)OC[C@H](N)C(=O)NCC(=O)N(C)C(=C)C(=O)S)c2NC1=O
  reaction SMARTS: [#6:1]1:[#6:12]:[#6:11](-[#6:13](-[#8:15]-[#6:16]\[#6@@:17](-[#6:19](=[#8:31])-[#7:20]-[#6:21]-[#6:22](=[#8:24])-[#7:23](-[#6:26])-[#6:25](-[#6:28](-[#16:30])=[#8:29])-[#6])-[#7:18])=[#8:14]):[#6:4]2-[#7:5]-[#6:6](=[#8:10])-[#6:7](=[#6:9])-[#8:8]-[#6:3]:2:[#6:2]:1>>[#6:1]1:[#6:12]:[#6:11](-[#6:13](-[#8:15]-[#6:16]-[#6@@:17](-[#6:19](=[#8:31])-[#7:20]-[#6:21]-[#6:22](=[#8:24])-[#7:23](-[#6:26])-[#6:25](-[#6:28](-[#16:30])=[#8:29])=[#6:1])\[#7:18])=[#8:14]):[#6:4]2-[#7:5]-[#6:6](=[#8:10])-[#6:7](=[#6:9])-[#8:8]-[#6:3]:2:[#6:2]:1
  evidence: Inference from genomic data and chemical structure, Knock-out studies; doi:10.1039/C8SC05670F

References: doi:10.1039/C8SC05670F